Pathway figure: The impact of 5q deletion upon myeloid cell fate
Paper: Knockdown of Hnrnpa0, a del(5q) gene, alters myeloid cell fate in murine cells through regulation of AU-rich transcripts. David J. Young, et al. Haematologica. 2014 Jun;99(6):1032-1040. PMC4040907, Figure 6
Automatic matches of the figure's words to Homo sapiens gene names (unchecked): CEBPA, EGR1, NAB2, HNRNPA0, IRF8, GATA2, EGR2

Caption: Model of the impact of 5q deletion upon myeloid cell fate. A schematic diagram showing some of the factors that regulate myeloid cell fate (adapted from P. Laslo et al., 2006). PU.1 normally induces EGR2 and NAB2 to induce monocytic differentiation. CEBPA and GFI1 promote granulocytic differentiation, partially through suppression of EGR1, EGR2 and NAB2. Knockdown of Hnrnpa0 in murine cells leads to the suppression of pro-monocytic transcripts (Egr2, Nab2, Irf8, and Emr1 (F4/80)), many of which contain AREs (light gray boxes), and induction of pro-granulocytic genes (Cebpa, Gfi1, Csf3r (G-CSFR)). MAPK-induced phosphorylation of CEBPA has been shown to inhibit granulopoeisis. KD of Hnrnpa0 leads to a decreased expression of many genes within the MAPK signaling pathway, consistent with the observed shift towards granulocytic differentiation. Loss of EGR1 (also mapped to human 5q) also favors granulocytic over monocytic differentiation. Egr1 and Egr2 function in a redundant manner. In del(5q) patients, haploinsufficiency for both EGR1 and HNRNPA0 may synergistically disrupt myeloid differentiation.
